Reaction: 1,2-Diacyl-sn-glycerol (1,2-di-(9Z)-octadecenoyl, 18:1(9Z)/18:1(9Z)) + Coniferonic acid (18:4(5Z,9Z,12Z,15Z)) = Triacylglycerol (18:1(9Z)/18:1(9Z)/18:4(5Z,9Z,12Z,15Z)) + H2O
Not balanced or not checked.
Compounds:
- 1,2-Diacyl-sn-glycerol (1,2-di-(9Z)-octadecenoyl, 18:1(9Z)/18:1(9Z)) (MNXM145565; biggM:12dgr1819Z1819Z)
- Coniferonic acid (18:4(5Z,9Z,12Z,15Z)) (MNXM145806; biggM:ca)
- Triacylglycerol (18:1(9Z)/18:1(9Z)/18:4(5Z,9Z,12Z,15Z)) (MNXM146650; biggM:tag1819Z1819Z1845Z9Z12Z15Z)
- H2O (WATER; mnx:WATER), H2O, charge 0, SMILES [H]O[H]

The same reaction in each source database:
- BiGG: 1,2-Diacyl-sn-glycerol (1,2-di-(9Z)-octadecenoyl, 18:1(9Z)/18:1(9Z)) + Coniferonic acid (18:4(5Z,9Z,12Z,15Z)) = H2O H2O + Triacylglycerol (18:1(9Z)/18:1(9Z)/18:4(5Z,9Z,12Z,15Z))
- ModelSEED: H2O + Triacylglycerol (18:1(9Z)/18:1(9Z)/18:4(5Z,9Z,12Z,15Z)) = 1,2-Diacyl-sn-glycerol (1,2-di-(9Z)-octadecenoyl, 18:1(9Z)/18:1(9Z)) + coniferonic acid (18:4(5Z,9Z,12Z,15Z))

Names: Triacylglycerol acylhydrolase (18:1(9Z)/18:1(9Z)/18:4(5Z,9Z,12Z,15Z)); triacylglycerol acylhydrolase (18:1(9Z)/18:1(9Z)/18:4(5Z,9Z,12Z,15Z)); R_TAGAH1819Z1819Z1845Z9Z12Z15Z

Source identifiers: BiGG TAGAH1819Z1819Z1845Z9Z12Z15Z, ModelSEED rxn35134
MetaNetX MNXR104706
